MNXR169248: reaction in the MetaNetX namespace

Reaction: holo-[ACP] (MNXM1091285) + 2,3-dihydroxybenzoyl-5'-AMP (MNXM1978) = 2,3-dihydroxybenzoyl-[ACP] (MNXM1563430) + AMP (MNXM728294)
Not balanced or not checked.

The same reaction in each source database:
- Rhea 48604: 2,3-dihydroxybenzoyl-5'-AMP + holo-[ACP] = 2,3-dihydroxybenzoyl-[ACP] + AMP + H(+)
